RHEA:34359: a 1,2-diacylglycerol + H2O = a 2-acylglycerol + a carboxylate + H(+)

Left side:
- a 1,2-diacylglycerol [1,2-diglyceride]: CHEBI:49172; formula C5H6O5R2, charge 0; SMILES [1*]C(=O)OCC(CO)OC([2*])=O
- H2O [water]: CHEBI:15377; formula H2O, charge 0; SMILES O
Right side:
- a 2-acylglycerol [2-monoglyceride]: CHEBI:17389; formula C4H7O4R, charge 0; SMILES [1*]C(=O)OC(CO)CO
- a carboxylate [carboxylic acid anion]: CHEBI:29067; formula CO2R, charge -1; SMILES [1*]C(=O)[O-]
- H(+) [hydron]: CHEBI:15378; formula H, charge 1; SMILES [H+]
Reaction SMILES (left to right): [1*]C(=O)OCC(CO)OC([2*])=O.[H]O[H]>>[1*]C(=O)OC(CO)CO.[1*]C(=O)[O-].[H+]
Status: approved, chemically balanced.
General form of 1 reaction(s):
- a 1,2-diacylglycerol + H2O = a 2-acylglycerol + a fatty acid + H(+) (RHEA:78015)
